MNXR164028: reaction in the MetaNetX namespace

Reaction: a glycoconjugate (MNXM1089737) + CDP-choline (MNXM1103046) = CMP (MNXM1103302) + phosphocholine group (MNXM75138)
Not balanced or not checked.
Compounds:
- a glycoconjugate (MNXM1089737; metacycM:Glycoconjugates), H4O*, charge 0, SMILES [H]O[*]([H])([H])[H]
- CDP-choline (MNXM1103046; chebi:58779), C14H25N4O11P2, charge -1, SMILES C[N+](C)(C)CCOP(=O)([O-])OP(=O)([O-])OC[C@H]1O[C@@H](N2C=CC(N)=NC2=O)[C@H](O)[C@@H]1O
- CMP (MNXM1103302; chebi:60377), C9H12N3O8P, charge -2, SMILES NC1=NC(=O)N([C@@H]2O[C@H](COP(=O)([O-])[O-])[C@@H](O)[C@H]2O)C=C1
- phosphocholine group (MNXM75138; chebi:55395), C5H14NO4P*, charge 1, SMILES [*]OP(=O)(O)OCC[N+](C)(C)C
EC numbers: 2.7.1.M15

The same reaction in each source database:
- MetaCyc RXN-18687: CDP-choline + a glycoconjugate => a phosphorylcholine-glycoconjugate + CMP + H+
